Inhibition of the canonical mTORC1 signaling by the GATOR1 complex (Human)
Organism: Homo sapiens
Type: Gene Ontology causal activity model

Steps, upstream to downstream:
1. protein-membrane adaptor activity, enabled by KICSTOR complex [PMID 28199306]
   input: GATOR1 complex [PMID 28199306]
   occurs in: lysosomal membrane [PMID 28199306]
   part of: protein localization to lysosome (part of negative regulation of TORC1 signaling (part of cellular response to amino acid starvation)) [PMID 28199306]
   directly positively regulates (+) step 4 (NPRL2 GTPase activator activity) [PMID 28199306]; step 2 (DEPDC5 small GTPase binding) [PMID 28199306]
2. small GTPase binding, enabled by DEPDC5 [PMID 35338845]
   input: RRAGA [PMID 35338845]; RRAGC [PMID 35338845]
   occurs in: lysosomal membrane [PMID 28199306]
   part of: negative regulation of TORC1 signaling (part of cellular response to amino acid starvation) [PMID 35338845]
   directly negatively regulates (-) step 3 (RRAGC GDP binding) [PMID 35338845]
3. GDP binding, enabled by RRAGC [PMID 31601708, PMID 31601764]
   occurs in: lysosomal membrane [PMID 31601708]
   part of: positive regulation of TORC1 signaling (part of cellular response to nutrient levels) [PMID 31601708]
   directly positively regulates (+) step 7 (RRAGA protein-membrane adaptor activity) [PMID 31601708, PMID 31601764]; step 6 (RRAGC protein-membrane adaptor activity) [PMID 31601708, PMID 31601764]
4. GTPase activator activity, enabled by NPRL2 [PMID 30651352, PMID 35338845]
   input: RRAGA [PMID 30651352, PMID 35338845]
   occurs in: lysosomal membrane [PMID 28199306]
   part of: negative regulation of TORC1 signaling (part of cellular response to amino acid starvation) [PMID 30651352, PMID 35338845]
   directly negatively regulates (-) step 5 (RRAGA GTP binding) [PMID 30651352, PMID 35338845]
5. GTP binding, enabled by RRAGA [PMID 31601708, PMID 31601764]
   occurs in: lysosomal membrane [PMID 31601764]
   part of: positive regulation of TORC1 signaling (part of cellular response to nutrient levels) [PMID 31601708, PMID 31601764]
   directly positively regulates (+) step 7 (RRAGA protein-membrane adaptor activity) [PMID 31601708, PMID 31601764]; step 6 (RRAGC protein-membrane adaptor activity) [PMID 31601708, PMID 31601764]
6. protein-membrane adaptor activity, enabled by RRAGC [PMID 31601708]
   input: TORC1 complex [PMID 31601708]
   occurs in: lysosomal membrane [PMID 31601708]
   part of: protein localization to lysosome (part of positive regulation of TORC1 signaling (part of cellular response to nutrient levels)) [PMID 31601708]
   directly positively regulates (+) step 8 (RHEB protein serine/threonine kinase activator activity) [PMID 31601708]
7. protein-membrane adaptor activity, enabled by RRAGA [PMID 31601708]
   input: TORC1 complex [PMID 31601708]
   occurs in: lysosomal membrane [PMID 31601708]
   part of: protein localization to lysosome (part of positive regulation of TORC1 signaling (part of cellular response to nutrient levels)) [PMID 31601708]
   directly positively regulates (+) step 8 (RHEB protein serine/threonine kinase activator activity) [PMID 31601708]
8. protein serine/threonine kinase activator activity, enabled by RHEB [PMID 15854902, PMID 29236692]
   input: MTOR [PMID 15854902, PMID 29236692]
   occurs in: lysosomal membrane [PMID 24529379]
   part of: positive regulation of TORC1 signaling (part of cellular response to nutrient levels) [PMID 29236692]
   directly positively regulates (+) step 13 (MTOR protein serine/threonine kinase activity) [PMID 15854902, PMID 29236692]; step 9 (MTOR protein serine/threonine kinase activity) [PMID 15854902, PMID 29236692]
9. protein serine/threonine kinase activity, enabled by MTOR [PMID 12087098, PMID 29750193]
   input: RPS6KB2 [PMID 12087098, PMID 29750193]; RPS6KB1 [PMID 29750193]
   occurs in: lysosomal membrane [PMID 30956113]
   part of: TORC1 signaling (part of cellular response to nutrient levels) [PMID 12087098]
   directly positively regulates (+) step 11 (RPS6KB2 protein serine/threonine kinase activity) [PMID 12087098, PMID 29750193]; step 10 (RPS6KB1 protein serine/threonine kinase activity) [PMID 12087098, PMID 29750193]
10. protein serine/threonine kinase activity, enabled by RPS6KB1 [PMID 1922062]
   input: RPS6 [PMID 1922062]
   part of: positive regulation of translational initiation [PMID 1922062]
   directly positively regulates (+) step 12 (RPS6 structural constituent of ribosome) [PMID 1922062]
11. protein serine/threonine kinase activity, enabled by RPS6KB2 [PMID 29750193]
   input: RPS6 [PMID 29750193]
   part of: positive regulation of translational initiation [PMID 29750193]
   directly positively regulates (+) step 12 (RPS6 structural constituent of ribosome) [PMID 29750193]
12. structural constituent of ribosome, enabled by RPS6 [PMID 34314702, PMID 8706699]
   occurs in: cytosolic ribosome [PMID 8706699]
   part of: cytoplasmic translation [PMID 34314702, PMID 8706699]
13. protein serine/threonine kinase activity, enabled by MTOR [PMID 29750193]
   input: EIF4EBP1 [PMID 29750193]
   occurs in: lysosomal membrane [PMID 30956113]
   part of: positive regulation of translational initiation (part of TORC1 signaling (part of cellular response to nutrient levels)) [PMID 29750193]
   directly negatively regulates (-) step 14 (EIF4EBP1 translation repressor activity) [PMID 29750193]
14. translation repressor activity, enabled by EIF4EBP1 [PMID 22578813]
   input: EIF4E [PMID 22578813]
   part of: negative regulation of translational initiation [PMID 22578813]

Gene products: DEPDC5, EIF4E, EIF4EBP1, MTOR, NPRL2, RHEB, RPS6, RPS6KB1, RPS6KB2, RRAGA, RRAGC